unm_m594 (ZFIN:ZDB-GENE-070117-150)
Organism: Danio rerio
Type: Gene Ontology causal activity model

Annotated activities:
- ZDB-GENE-070117-150 acts causally upstream of or within primitive hemopoiesis [PMID 9007250]